# G13097 + UDP-D-glucuronate <=> G13098 + UDP
KEGG reaction R12298

Equation:
G13097 + UDP-D-glucuronate <=> G13098 + UDP

Pathways:
* Mannose type O-glycan biosynthesis (map00515)
* Metabolic pathways (map01100)

Modules:
* O-glycan biosynthesis, mannose type (core M3) (M00872)

Enzymes:
* (EC 2.4.1.-)

Orthologs:
* glycosyltransferase-like protein LARGE (LARGE, K09668): human LARGE2, LARGE1

Cross-references:
* RHEA: 67927
